Pathway figure: Enterohepatic action of FXR and FATP5
Paper: Bile acids mediated potential functional interaction between FXR and FATP5 in the regulation of Lipid Metabolism. Anita Kumari, et al. Int J Biol Sci. 2020;16(13):2308-2322. PMC7378638, F5
Text mining of the figure suggests these Homo sapiens genes: TG, FGFR4, FGF19
Text mining of the figure suggests these Mus musculus genes: ba, Tg, Fgfr4

Caption: Enterohepatic action of FXR and FATP5. Role of FXR and FATP5 in synthesis, transport, and enterohepatic circulation of BAs and the effects of steroidal and non-steroidal agonists on the activity of the same. In the liver, activation of FXR by agonists induces SHP to inhibit cyp7a1 gene transcription that further allows the liver to downregulate the BA synthesis in response to maintaining a constant BA pool. The TG level is reduced by SHP acting on SREBP-1c. BAs are secreted via BSEP into the gallbladder and reabsorbed via ASBT in terminal ileum enterocytes. Here, they bind and activate FXR, which stimulates production and secretion of FGF15/19 into the portal circulation. BAs activate FXR in the intestine to induce FGF15/19 which is transported to hepatocytes to activate FGFR4, which further activates a signaling pathway involving MAP kinases and causes repression of cyp7a1 transcription, thus downregulating BA synthesis. After this the OSTα/β-mediated secretion into the portal circulation, BAs are taken up by the liver via NTCP, completing the enterohepatic cycle. The FATP5 involved in the uptake of fatty acids and the conjugation of BAs in the liver. The FATP5 conjugates the BA by BA-CoA enzymatic activity. The BAs inhibit the uptake of long-chain fatty acid in FATP5 dependent manner and inhibits the TG level in the liver and maintain the lipid homeostasis in the liver. The endogenous ligand and the synthetic ligand for both the receptors are given in the figure.
